iZ_1308: Inorganic Ion Transport and Metabolism
Organism: Escherichia coli O157:H7 str. EDL933
125 reactions and 74 genes.

1. Silver transport out via proton antiport (AGt3)
   Silver [cytosol] + H+ [extracellular space] => Silver [extracellular space] + H+ [cytosol]
   Genes: ylcB and ylcC and ylcD and ybdE
   MetaNetX MNXR95620

2. Calcium (Ca+2) transport out via proton antiport (periplasm) (CA2t3pp)
   Calcium [cytosol] + H+ [periplasm] => Calcium [periplasm] + H+ [cytosol]
   Genes: chaA
   MetaNetX MNXR96437

3. Calcium / sodium antiporter (1:1) (CAt6pp)
   Calcium [cytosol] + Sodium [periplasm] <=> Calcium [periplasm] + Sodium [cytosol]
   Genes: yrbG
   Rhea 29258, 29256; MetaNetX MNXR96460

4. Chloride transport out via proton antiport (2:1) (periplasm) (CLt3_2pp)
   2 Chloride [periplasm] + H+ [cytosol] => 2 Chloride [cytosol] + H+ [periplasm]
   Genes: yadQ or Z2583
   Rhea 29569, 29567; MetaNetX MNXR96796

5. Coprogen(Fe(III)) reductase (CPGNR1)
   2 Coprogen + Flavin adenine dinucleotide reduced => 2 Coprogen unloaded (no Fe(III)) + Flavin adenine dinucleotide oxidized + 2 Fe2+ + 2 H+  (cytosol)
   MetaNetX MNXR96868

6. Coprogen unloaded secretion (CPGNUtpp)
   Coprogen unloaded (no Fe(III)) [cytosol] + H+ [periplasm] => Coprogen unloaded (no Fe(III)) [periplasm] + H+ [cytosol]
   MetaNetX MNXR96872

7. Coprogen unloaded secretion (extracellular) (CPGNUtex)
   Coprogen unloaded (no Fe(III)) [periplasm] + H+ [periplasm] => Coprogen unloaded (no Fe(III)) [extracellular space] + H+ [cytosol]
   MetaNetX MNXR96871

8. Coprogen Fe-loading reaction (spontaneaous) (CPGNexs)
   Coprogen unloaded (no Fe(III)) + Iron (Fe3+) => Coprogen  (extracellular space)
   Genes: none (spontaneous)
   MetaNetX MNXR96874

9. Iron (Fe+2) transport out via proton antiport (periplasm) (FE2t3pp)
   Fe2+ [cytosol] + H+ [periplasm] => Fe2+ [periplasm] + H+ [cytosol]
   Genes: yiiP
   Rhea 29441, 29439; MetaNetX MNXR99506

10. Iron (II) transport via ABC system (periplasm) (FE2abcpp)
   ATP [cytosol] + Fe2+ [periplasm] + H2O [cytosol] => ADP [cytosol] + Fe2+ [cytosol] + H+ [cytosol] + Phosphate [cytosol]
   Genes: feoB
   MetaNetX MNXR99504

11. Iron (II) transport in via proton symport (periplasm) (FE2t2pp)
   Fe2+ [periplasm] + H+ [periplasm] => Fe2+ [cytosol] + H+ [cytosol]
   Genes: Z3658
   Rhea 29579, 29582; MetaNetX MNXR99501

12. Iron (+2) transport in via permease (no H+) (FE2tpp)
   Fe2+ [periplasm] => Fe2+ [cytosol]
   Genes: ygiE
   Rhea 28488, 28487; MetaNetX MNXR99505

13. Ferroxidase (FEROpp), EC 1.16.3.1
   4 Fe2+ + 4 H+ + O2 => 4 Iron (Fe3+) + 2 H2O  (periplasm)
   Genes: yacK
   Rhea 11437, 11149; KEGG R00078; MetaNetX MNXR99561

14. Iron (III) transport via ABC system (periplasm to cytoplasm) (FE3abcpp), EC 3.6.3.30
   ATP [cytosol] + Iron (Fe3+) [periplasm] + H2O [cytosol] => ADP [cytosol] + Iron (Fe3+) [cytosol] + H+ [cytosol] + Phosphate [cytosol]
   Rhea 12335, 12332; MetaNetX MNXR99525

15. Coprogen(Fe(III)) reductase (CPGNR2)
   2 Coprogen + Reduced FMN => 2 Coprogen unloaded (no Fe(III)) + 2 Fe2+ + FMN + 2 H+  (cytosol)
   MetaNetX MNXR96869

16. Coprogen(Fe(III)) reductase (CPGNR3)
   2 Coprogen + Reduced riboflavin => 2 Coprogen unloaded (no Fe(III)) + 2 Fe2+ + 2 H+ + Riboflavin  (cytosol)
   MetaNetX MNXR96870

17. Copper (Cu +1) ABC transporter (periplasm) (CU1abcpp), EC 3.6.3.54
   ATP [cytosol] + Cu+ [cytosol] + H2O [cytosol] => ADP [cytosol] + Cu+ [periplasm] + H+ [cytosol] + Phosphate [cytosol]
   Genes: ybaR
   Rhea 25795, 25794; MetaNetX MNXR96949

18. Cuprous Oxidase (Cu+1) (CU1Opp), EC 1.16.3
   4 Cu+ + 4 H+ + O2 => 4 Copper + 2 H2O  (periplasm)
   Genes: yacK
   Rhea 30086, 30085; MetaNetX MNXR96948

19. Copper transport in via permease (no H+) (CU2tpp)
   Copper [periplasm] => Copper [cytosol]
   Genes: ygiE
   Rhea 28705, 28706; MetaNetX MNXR96951

20. Copper (Cu+2) ABC transporter (periplasm) (CU2abcpp), EC 3.6.3.4
   ATP [cytosol] + Copper [cytosol] + H2O [cytosol] => ADP [cytosol] + Copper [periplasm] + H+ [cytosol] + Phosphate [cytosol]
   Genes: zntA
   Rhea 10376, 10377; MetaNetX MNXR96950

21. Cyanide sulfurtransferase (periplasmic) (CYANSTpp), EC 2.8.1.1
   Hydrogen cyanide + Thiosulfate => H+ + Sulfite + Thiocyanate  (periplasm)
   Genes: pspE
   Rhea 16883, 16884; KEGG R01931; MetaNetX MNXR138187

22. Aerobactin reductase (ARBTNR1)
   2 Aerobactin + Flavin adenine dinucleotide reduced => 2 Aerobactin minus Fe3 + Flavin adenine dinucleotide oxidized + 2 Fe2+ + 2 H+  (cytosol)
   MetaNetX MNXR95924

23. Aerobactin secretion (to periplasm) (ARBTNtpp)
   Aerobactin minus Fe3 [cytosol] + H+ [periplasm] => Aerobactin minus Fe3 [periplasm] + H+ [cytosol]
   MetaNetX MNXR95931

24. Aerobactin reductase (ARBTNR2)
   2 Aerobactin + Reduced FMN => 2 Aerobactin minus Fe3 + 2 Fe2+ + FMN + 2 H+  (cytosol)
   MetaNetX MNXR95925

25. Aerobactin reductase (ARBTNR3)
   2 Aerobactin + Reduced riboflavin => 2 Aerobactin minus Fe3 + 2 Fe2+ + 2 H+ + Riboflavin  (cytosol)
   MetaNetX MNXR95926

26. Aerobactin Fe-loading reaction (spontaneous) (ARBTNexs)
   Aerobactin minus Fe3 + Iron (Fe3+) => Aerobactin  (extracellular space)
   Genes: none (spontaneous)
   MetaNetX MNXR95928

27. FMNH2-dependent monooxygenase (FDMO), EC 1.14.14.5
   Reduced FMN + Isethionic acid + O2 => FMN + Glycolaldehyde + H2O + H+ + Sulfite  (cytosol)
   Genes: ycbN
   Rhea 29718, 29715; MetaNetX MNXR99485

28. FMNH2-dependent monooxygenase (methanesulfonate) (FDMO2), EC 1.14.14.34, 1.14.14.5
   Reduced FMN + Methanesulfonate + O2 => Formaldehyde + FMN + H2O + H+ + Sulfite  (cytosol)
   Genes: ycbN
   Rhea 29307, 29309; KEGG R10206; MetaNetX MNXR99487

29. FMNH2-dependent monooxygenase (ethanesulfonate) (FDMO3)
   Ethanesulfonate + Reduced FMN + O2 => Acetaldehyde + FMN + H2O + H+ + Sulfite  (cytosol)
   Genes: ycbN
   Rhea 29730, 29727; MetaNetX MNXR99489

30. FMNH2-dependent monooxygenase (butanesulfonate) (FDMO4), EC 1.14.14.5
   Butanesulfonate + Reduced FMN + O2 => Butanal + FMN + H2O + H+ + Sulfite  (cytosol)
   Genes: ycbN
   MetaNetX MNXR99491

31. FMNH2-dependent monooxygenase (sulfoacetate) (FDMO6)
   Reduced FMN + O2 + Sulfoacetate => FMN + Glyoxylate + H2O + H+ + Sulfite  (cytosol)
   Genes: ycbN
   Rhea 29312, 29311; MetaNetX MNXR99495

32. Ferric 2,3-dihydroxybenzoylserine transport via ABC system (periplasm) (FE3DHBZSabcpp)
   ATP [cytosol] + Ferric 2,3-dihydroxybenzoylserine [periplasm] + H2O [cytosol] => ADP [cytosol] + Ferric 2,3-dihydroxybenzoylserine [cytosol] + H+ [cytosol] + Phosphate [cytosol]
   Genes: fepB and fepC and fepD and fepG
   MetaNetX MNXR99511

33. Release of Fe(III) from ferric 2,3-dihydroxybenzoylserine (FE3DHBZR)
   Ferric 2,3-dihydroxybenzoylserine => 2,3-dihydroxybenzoylserine + Iron (Fe3+)  (cytosol)
   MetaNetX MNXR99510

34. Ferric-dicitrate transport via ABC system (periplasm) (FE3HOXabcpp)
   ATP [cytosol] + Fe(III)hydroxamate [periplasm] + H2O [cytosol] => ADP [cytosol] + Fe(III)hydroxamate [cytosol] + H+ [cytosol] + Phosphate [cytosol]
   Genes: fhuB and fhuC and fhuD
   MetaNetX MNXR99519

35. Fe(III)hydroxamate reductase (FE3HOXR1)
   Flavin adenine dinucleotide reduced + 2 Fe(III)hydroxamate => Flavin adenine dinucleotide oxidized + 2 Fe2+ + 2 Fe(III)hydoxamate, unloaded + 2 H+  (cytosol)
   MetaNetX MNXR99514

36. Fe(III)hydroxamate unloaded secretion (FE3HOXUtex)
   Fe(III)hydoxamate, unloaded [cytosol] + H+ [periplasm] => Fe(III)hydoxamate, unloaded [periplasm] + H+ [cytosol]
   MetaNetX MNXR99517

37. Fe(III)hydroxamate unloaded secretion (extracellular) (FE3HOXUtpp)
   Fe(III)hydoxamate, unloaded [periplasm] + H+ [periplasm] => Fe(III)hydoxamate, unloaded [extracellular space] + H+ [cytosol]
   MetaNetX MNXR99518

38. Fe(III) hydroxamate Fe-loading reaction (spontaneaous) (FE3HOXexs)
   Iron (Fe3+) + Fe(III)hydoxamate, unloaded => Fe(III)hydroxamate  (extracellular space)
   Genes: none (spontaneous)
   MetaNetX MNXR99520

39. Fe(III)hydroxamate reductase (FE3HOXR2)
   2 Fe(III)hydroxamate + Reduced FMN => 2 Fe2+ + 2 Fe(III)hydoxamate, unloaded + FMN + 2 H+  (cytosol)
   MetaNetX MNXR99515

40. Fe(III)hydroxamate reductase (FE3HOXR3)
   2 Fe(III)hydroxamate + Reduced riboflavin => 2 Fe2+ + 2 Fe(III)hydoxamate, unloaded + 2 H+ + Riboflavin  (cytosol)
   MetaNetX MNXR99516

41. Ferrichrome transport via ABC system (periplasm) (FECRMabcpp), EC 3.6.3.34
   ATP [cytosol] + Ferrichrome [periplasm] + H2O [cytosol] => ADP [cytosol] + Ferrichrome [cytosol] + H+ [cytosol] + Phosphate [cytosol]
   Genes: fhuB and fhuC and fhuD
   MetaNetX MNXR99535

42. Ferrichrome reductase (FECRMR1)
   Flavin adenine dinucleotide reduced + 2 Ferrichrome => Flavin adenine dinucleotide oxidized + 2 Fe2+ + 2 Ferrichrome minus Fe(III) + 2 H+  (cytosol)
   MetaNetX MNXR99530

43. Ferrichrome (minus Fe) secretion (to periplasm) (FECRMUtpp)
   Ferrichrome minus Fe(III) [cytosol] + H+ [periplasm] => Ferrichrome minus Fe(III) [periplasm] + H+ [cytosol]
   MetaNetX MNXR99534

44. Ferrichrome (minus Fe) secretion (to extracellular) (FECRMUtex)
   Ferrichrome minus Fe(III) [periplasm] + H+ [periplasm] => Ferrichrome minus Fe(III) [extracellular space] + H+ [cytosol]
   MetaNetX MNXR99533

45. Ferrichrome Fe(III)-loading reaction (spontaneous) (FECRMexs)
   Iron (Fe3+) + Ferrichrome minus Fe(III) => Ferrichrome  (extracellular space)
   Genes: none (spontaneous)
   MetaNetX MNXR99536

46. Ferrichrome reductase (FECRMR2)
   2 Ferrichrome + Reduced FMN => 2 Fe2+ + 2 Ferrichrome minus Fe(III) + FMN + 2 H+  (cytosol)
   MetaNetX MNXR99531

47. Ferrichrome reductase (FECRMR3)
   2 Ferrichrome + Reduced riboflavin => 2 Fe2+ + 2 Ferrichrome minus Fe(III) + 2 H+ + Riboflavin  (cytosol)
   MetaNetX MNXR99532

48. Fe-enterobactin transport via ABC system (periplasm) (FEENTERabcpp), EC 3.6.3.34
   ATP [cytosol] + Fe-enterobactin [periplasm] + H2O [cytosol] => ADP [cytosol] + Fe-enterobactin [cytosol] + H+ [cytosol] + Phosphate [cytosol]
   Genes: fepB and fepC and fepD and fepG
   MetaNetX MNXR99546

49. Enterochelin Esterase (Fe containing) (ENTERES2)
   Fe-enterobactin + 3 H2O => 3 2,3-dihydroxybenzoylserine + Iron (Fe3+) + 3 H+  (cytosol)
   Genes: fes
   Rhea 30114, 30111; MetaNetX MNXR97935

50. Fe-enterobactin reduction (Fe(III)-unloading) (FEENTERR1)
   Flavin adenine dinucleotide reduced + 2 Fe-enterobactin => 2 Enterochelin + Flavin adenine dinucleotide oxidized + 2 Fe2+ + 2 H+  (cytosol)
   MetaNetX MNXR99543

51. Enterochelin Esterase (ENTERES), EC 3.1.1
   Enterochelin + 3 H2O => 3 2,3-dihydroxybenzoylserine + 3 H+  (cytosol)
   Genes: fes
   Rhea 28021, 28019; MetaNetX MNXR97934

52. Glycosyl transferase (ENTERGLCT1)
   Enterochelin + UDPglucose => Enterobactin monoglycosylated + H+ + UDP  (cytosol)
   Genes: Z1190
   MetaNetX MNXR142828

53. Glycosyl transferase (ENTERGLCT2)
   Enterobactin monoglycosylated + UDPglucose => H+ + Salmochelin-S4 + UDP  (cytosol)
   Genes: Z1190
   MetaNetX MNXR142829

54. Enterobactin hydrolase (ENTERH)
   Enterochelin + H2O => 2-3-dihydroxybenzoylserine trimer  (cytosol)
   Genes: Z1191 or Z1631 or fes
   MetaNetX MNXR97938

55. Fe-enterobactin reduction (Fe(III)-unloading) (FEENTERR2)
   2 Fe-enterobactin + Reduced FMN => 2 Enterochelin + 2 Fe2+ + FMN + 2 H+  (cytosol)
   MetaNetX MNXR99544

56. Fe-enterobactin reduction (Fe(III)-unloading) (FEENTERR3)
   2 Fe-enterobactin + Reduced riboflavin => 2 Enterochelin + 2 Fe2+ + 2 H+ + Riboflavin  (cytosol)
   MetaNetX MNXR99545

57. Enterochelin transport (secretion periplasm) (FEENTERtex)
   Enterochelin [periplasm] + H+ [periplasm] => Enterochelin [extracellular space] + H+ [cytosol]
   Genes: tolC
   MetaNetX MNXR99548

58. Enterobactin Fe(III) binding (spontaneous) (FEENTERexs)
   Enterochelin + Iron (Fe3+) => Fe-enterobactin  (extracellular space)
   Genes: none (spontaneous)
   MetaNetX MNXR99547

59. Ferroxamine transport via ABC system (periplasm) (FEOXAMabcpp)
   ATP [cytosol] + Generic ferrioxamine-Fe-III [periplasm] + H2O [cytosol] => ADP [cytosol] + Generic ferrioxamine-Fe-III [cytosol] + H+ [cytosol] + Phosphate [cytosol]
   Genes: fhuB and fhuC and fhuD
   MetaNetX MNXR143100

60. Ferroxamine reductase (FEOXAMR1)
   Flavin adenine dinucleotide reduced + 2 Generic ferrioxamine-Fe-III => Flavin adenine dinucleotide oxidized + 2 Fe2+ + 2 Ferroxamine minus Fe(3) + 2 H+  (cytosol)
   Genes: fhuF
   MetaNetX MNXR143097

61. Ferroxamine (minus Fe3) secretion (to periplasm) (FEOXAMUtpp)
   Ferroxamine minus Fe(3) [cytosol] + H+ [periplasm] => Ferroxamine minus Fe(3) [periplasm] + H+ [cytosol]
   MetaNetX MNXR99555

62. Ferroxamine (minus Fe3) secretion (to extracellular) (FEOXAMUtex)
   Ferroxamine minus Fe(3) [periplasm] + H+ [periplasm] => Ferroxamine minus Fe(3) [extracellular space] + H+ [cytosol]
   MetaNetX MNXR99554

63. Ferroxamine Fe3-loading reaction (spontaneous) (FEOXAMexs)
   Iron (Fe3+) + Ferroxamine minus Fe(3) => Generic ferrioxamine-Fe-III  (extracellular space)
   Genes: none (spontaneous)
   MetaNetX MNXR143101

64. Ferroxamine reductase (FEOXAMR2)
   2 Generic ferrioxamine-Fe-III + Reduced FMN => 2 Fe2+ + 2 Ferroxamine minus Fe(3) + FMN + 2 H+  (cytosol)
   Genes: fhuF
   MetaNetX MNXR143098

65. Ferroxamine reductase (FEOXAMR3)
   2 Generic ferrioxamine-Fe-III + Reduced riboflavin => 2 Fe2+ + 2 Ferroxamine minus Fe(3) + 2 H+ + Riboflavin  (cytosol)
   Genes: fhuF
   MetaNetX MNXR143099

66. Hydrogen sulfide oxidation (H2SO)
   Hydrogen sulfide + 2 O2 => 2 H+ + Sulfate  (cytosol)
   MetaNetX MNXR100493

67. Mercury (Hg+2) ABC transporter (periplasm) (HG2abcpp)
   ATP [cytosol] + H2O [cytosol] + Mercury charged 2 [cytosol] => ADP [cytosol] + H+ [cytosol] + Mercury charged 2 [periplasm] + Phosphate [cytosol]
   Genes: zntA
   MetaNetX MNXR100623

68. Mercury (Hg+2) transport out via proton antiport (periplasm) (HG2t3pp)
   H+ [periplasm] + Mercury charged 2 [cytosol] => H+ [cytosol] + Mercury charged 2 [periplasm]
   Genes: yiiP
   MetaNetX MNXR100624

69. Magnesium (Mg+2) transport in/out via proton antiport (periplasm) (MG2t3_2pp)
   2 H+ [cytosol] + Magnesium [periplasm] <=> 2 H+ [periplasm] + Magnesium [cytosol]
   MetaNetX MNXR101508

70. Magnesium (+2) transport in via diffusion (MG2tpp)
   Magnesium [periplasm] => Magnesium [cytosol]
   Genes: corA
   Rhea 29827, 29828; MetaNetX MNXR101507

71. Magnesium (Mg+2) ABC transporter (ubtake, periplasm) (MG2uabcpp), EC 3.6.3.2
   ATP [cytosol] + H2O [cytosol] + Magnesium [periplasm] => ADP [cytosol] + H+ [cytosol] + Magnesium [cytosol] + Phosphate [cytosol]
   Genes: mgtA
   Rhea 10261, 10262; MetaNetX MNXR101505

72. Nitrious oxide transport (diffusion) (N2Otpp)
   Nitrous oxide [periplasm] <=> Nitrous oxide [cytosol]
   Genes: none (spontaneous)
   MetaNetX MNXR101797

73. Molybdate transport via ABC system (periplasm) (MOBDabcpp), EC 3.6.3.29
   ATP [cytosol] + H2O [cytosol] + Molybdate [periplasm] => ADP [cytosol] + H+ [cytosol] + Molybdate [cytosol] + Phosphate [cytosol]
   Genes: (modA and modB and modC) or (cysA and cysU and Z3688m and sbp) or (cysA and cysP and cysU and Z3688m)
   Rhea 22020, 22023; MetaNetX MNXR101689

74. NO transport (diffusion) (NOtpp)
   Nitric oxide [periplasm] <=> Nitric oxide [cytosol]
   Genes: none (spontaneous)
   MetaNetX MNXR101998

75. O2 transport via diffusion (periplasm) (O2tpp)
   O2 [periplasm] <=> O2 [cytosol]
   Genes: none (spontaneous)
   MetaNetX MNXR102090

76. Sodium proton antiporter (H:NA is 1.5) (periplasm) (NAt3_1p5pp)
   3 H+ [periplasm] + 2 Sodium [cytosol] => 3 H+ [cytosol] + 2 Sodium [periplasm]
   Genes: nhaB
   Rhea 29249, 29250; MetaNetX MNXR101914

77. Phosphate reversible transport via symport (periplasm) (PIt2rpp)
   H+ [periplasm] + Phosphate [periplasm] <=> H+ [cytosol] + Phosphate [cytosol]
   Genes: pitA or pitB
   Rhea 29939, 29941; MetaNetX MNXR102872

78. Phosphate transport via ABC system (uptake, periplasm) (PIuabcpp), EC 3.6.3.27
   ATP [cytosol] + H2O [cytosol] + Phosphate [periplasm] => ADP [cytosol] + H+ [cytosol] + 2 Phosphate [cytosol]
   Genes: pstA and pstB and pstC and pstS
   Rhea 24441, 24442; MetaNetX MNXR102870

79. Sodium proton antiporter (H:NA is 2) (periplasm) (NAt3_2pp)
   2 H+ [periplasm] + Sodium [cytosol] => 2 H+ [cytosol] + Sodium [periplasm]
   Genes: nhaA
   Rhea 29252, 29251; MetaNetX MNXR101915

80. Sodium transport out via proton antiport (cytoplasm to periplasm) (NAt3pp)
   H+ [periplasm] + Sodium [cytosol] => H+ [cytosol] + Sodium [periplasm]
   Genes: cmr or chaA
   Rhea 29422, 29420; MetaNetX MNXR101803

81. Ammonia reversible transport (periplasm) (NH4tpp)
   Ammonium [periplasm] <=> Ammonium [cytosol]
   Genes: amtB (can also be spontaneous)
   Rhea 28749, 28748; MetaNetX MNXR101950

82. Selenite transport via proton symport (periplasm) (SLNTtpp)
   H+ [periplasm] + Selenite [periplasm] => H+ [cytosol] + Selenite [cytosol]
   Genes: cysA and cysP and cysU and Z3688m
   MetaNetX MNXR104445

83. Selenate glutathione reductase (SELGTHR)
   4 Reduced glutathione + 2 H+ + Selenite => Selenodiglutathione + Oxidized glutathione + 3 H2O  (cytosol)
   Rhea 34906, 34903; KEGG R09367; MetaNetX MNXR104318

84. Selenate glutathione reductase II (SELGTHR2)
   Selenodiglutathione + H+ + Nicotinamide adenine dinucleotide phosphate - reduced => Glutathiolselenolate + Reduced glutathione + Nicotinamide adenine dinucleotide phosphate  (cytosol)
   MetaNetX MNXR104319

85. Selenate glutathione reductase III (SELGTHR3)
   Glutathiolselenolate + Nicotinamide adenine dinucleotide phosphate - reduced => Reduced glutathione + Nicotinamide adenine dinucleotide phosphate + Selenide  (cytosol)
   MetaNetX MNXR104320

86. Arsenate reductase (ASR), EC 1.20.4.1
   Arsenate + 2 Reduced glutathione => Arsenite + Oxidized glutathione + H2O  (cytosol)
   Genes: arsC and grxB
   MetaNetX MNXR96113

87. Selenate transport via proton symport (periplasm) (SELtpp)
   2 H+ [periplasm] + Selenate [periplasm] => 2 H+ [cytosol] + Selenate [cytosol]
   Genes: cysA and cysP and cysU and Z3688m
   MetaNetX MNXR104328

88. SO2 transport via diffusion (periplasm) (SO2tpp)
   Sulfur dioxide [periplasm] <=> Sulfur dioxide [cytosol]
   Genes: none (spontaneous)
   MetaNetX MNXR104456

89. Sulfate transport in via proton symport (periplasm to cytoplasm) (SO4t2pp)
   H+ [periplasm] + Sulfate [periplasm] => H+ [cytosol] + Sulfate [cytosol]
   Genes: ychM
   Rhea 28575, 28574; MetaNetX MNXR104466

90. Thiosulfate transport via ABC system (periplasm) (TSULabcpp), EC 3.6.3.25
   ATP [cytosol] + H2O [cytosol] + Thiosulfate [periplasm] => ADP [cytosol] + H+ [cytosol] + Phosphate [cytosol] + Thiosulfate [cytosol]
   Genes: (cysA and cysP and cysU and Z3688m) or (cysA and cysU and Z3688m and sbp)
   Rhea 29872, 29873; MetaNetX MNXR104964

91. Tungstate transport via ABC system (periplasm) (TUNGSabcpp), EC 3.6.3.55
   ATP [cytosol] + H2O [cytosol] + Tungstate [periplasm] => ADP [cytosol] + H+ [cytosol] + Phosphate [cytosol] + Tungstate [cytosol]
   Genes: modA and modB and modC
   Rhea 35030, 35028; MetaNetX MNXR104978

92. Sulfate transport via ABC system (periplasm) (SULabcpp), EC 3.6.3.25
   ATP [cytosol] + H2O [cytosol] + Sulfate [periplasm] => ADP [cytosol] + H+ [cytosol] + Phosphate [cytosol] + Sulfate [cytosol]
   Genes: (cysA and cysP and cysU and Z3688m) or (modA and modB and modC) or (cysA and cysU and Z3688m and sbp)
   Rhea 10192, 10193; MetaNetX MNXR104655

93. Salmochelin S4 Fe III binding spontaneous (SALCHS4FEexs)
   Iron (Fe3+) + Salmochelin-S4 => Salmochelin-S4-Fe-III  (extracellular space)
   Genes: none (spontaneous)
   MetaNetX MNXR104257

94. Salmochelin s2 Fe III sequestration (SALCHS2FEexs)
   Iron (Fe3+) + Salmochelin-S2 => Salmochelin-S2-Fe-III  (extracellular space)
   Genes: none (spontaneous)
   MetaNetX MNXR104248

95. Salmochelin S4 Fe III transport via ABC system periplasm (SALCHS4FEabcpp)
   ATP [cytosol] + H2O [cytosol] + Salmochelin-S4-Fe-III [periplasm] => ADP [cytosol] + H+ [cytosol] + Phosphate [cytosol] + Salmochelin-S4-Fe-III [cytosol]
   Genes: fepB and fepC and fepD and fepG
   MetaNetX MNXR104256

96. Salmochelin S4 Fe III reduction Fe III unloading (SALCHS4FER2)
   Reduced FMN + 2 Salmochelin-S4-Fe-III => 2 Fe2+ + FMN + 2 H+ + 2 Salmochelin-S4  (cytosol)
   Genes: Z1191 or Z1631
   MetaNetX MNXR104254

97. Salmochelin S4 Fe III reduction Fe III unloading (SALCHS4FER3)
   Reduced riboflavin + 2 Salmochelin-S4-Fe-III => 2 Fe2+ + 2 H+ + Riboflavin + 2 Salmochelin-S4  (cytosol)
   Genes: Z1191 or Z1631
   MetaNetX MNXR104255

98. Salmochelin S4 Fe III reduction Fe III unloading (SALCHS4FER1)
   Flavin adenine dinucleotide reduced + 2 Salmochelin-S4-Fe-III => Flavin adenine dinucleotide oxidized + 2 Fe2+ + 2 H+ + 2 Salmochelin-S4  (cytosol)
   Genes: Z1191 or Z1631
   MetaNetX MNXR104253

99. Salmochelin s2 Fe III transport via ABC system periplasm (SALCHS2FEabcpp)
   ATP [cytosol] + H2O [cytosol] + Salmochelin-S2-Fe-III [periplasm] => ADP [cytosol] + H+ [cytosol] + Phosphate [cytosol] + Salmochelin-S2-Fe-III [cytosol]
   Genes: fepB and fepC and fepD and fepG
   MetaNetX MNXR104247

100. Salmochelin s2 Fe III reduction and offloading (SALCHS2FER1)
   Flavin adenine dinucleotide reduced + 2 Salmochelin-S2-Fe-III => Flavin adenine dinucleotide oxidized + 2 Fe2+ + 2 H+ + 2 Salmochelin-S2  (cytosol)
   Genes: Z1191 or Z1631
   MetaNetX MNXR104244

101. Salmochelin s2 hydrolase (SALCHS2H)
   H2O + Salmochelin-S2 => Salmochelin-S1 + Salmochelin-SX  (cytosol)
   Genes: Z1191 or Z1631
   MetaNetX MNXR104250

102. Salmochelin s1 hydrolase (SALCHS1H)
   H2O + Salmochelin-S1 => 2,3-dihydroxybenzoylserine + Salmochelin-SX  (cytosol)
   Genes: Z1191 or Z1631
   MetaNetX MNXR104243

103. Salmochelin s2 Fe III reduction and offloading (SALCHS2FER2)
   Reduced FMN + 2 Salmochelin-S2-Fe-III => 2 Fe2+ + FMN + 2 H+ + 2 Salmochelin-S2  (cytosol)
   Genes: Z1191 or Z1631
   MetaNetX MNXR104245

104. Salmochelin s2 Fe III reduction and offloading (SALCHS2FER3)
   Reduced riboflavin + 2 Salmochelin-S2-Fe-III => 2 Fe2+ + 2 H+ + Riboflavin + 2 Salmochelin-S2  (cytosol)
   Genes: Z1191 or Z1631
   MetaNetX MNXR104246

105. Cadmium (Cd+2) ABC transporter (periplasm) (CD2abcpp), EC 3.6.3.46, 3.6.3.3
   ATP [cytosol] + Cadmium [cytosol] + H2O [cytosol] => ADP [cytosol] + Cadmium [periplasm] + H+ [cytosol] + Phosphate [cytosol]
   Genes: zntA
   Rhea 12134, 12135; MetaNetX MNXR96495

106. Cadmium (+2) transport in via permease (no H+) (CD2tpp)
   Cadmium [periplasm] => Cadmium [cytosol]
   Genes: ygiE
   Rhea 28709, 28708; MetaNetX MNXR96499

107. Cadmium (Cd+2) transport out via proton antiport (periplasm) (CD2t3pp)
   Cadmium [cytosol] + H+ [periplasm] => Cadmium [periplasm] + H+ [cytosol]
   Genes: yiiP or ybgR
   Rhea 28740, 28741; MetaNetX MNXR96497

108. Cobalt (Co+2) ABC transporter (periplasm) (COBALT2abcpp)
   ATP [cytosol] + Co2+ [cytosol] + H2O [cytosol] => ADP [cytosol] + Co2+ [periplasm] + H+ [cytosol] + Phosphate [cytosol]
   Genes: zntA
   Rhea 32782, 32779; MetaNetX MNXR96819

109. Cobalt transport in via permease (no H+) (COBALT2tpp)
   Co2+ [periplasm] => Co2+ [cytosol]
   Genes: ygiE or corA
   Rhea 28579, 28580; MetaNetX MNXR96821

110. Cobalt (Co+2) transport out via proton antiport (periplasm) (COBALT2t3pp)
   Co2+ [cytosol] + H+ [periplasm] => Co2+ [periplasm] + H+ [cytosol]
   Genes: ybgR or yiiP
   MetaNetX MNXR96820

111. Potassium ABC transporter (periplasm) (Kabcpp), EC 3.6.3.10, 3.6.3.12
   ATP [cytosol] + H2O [cytosol] + Potassium [periplasm] => ADP [cytosol] + H+ [cytosol] + Potassium [cytosol] + Phosphate [cytosol]
   Genes: kdpA and kdpB and kdpC
   Rhea 16777, 16778; MetaNetX MNXR100657

112. Potassium transport out via proton antiport (periplasm) (Kt3pp)
   H+ [periplasm] + Potassium [cytosol] => H+ [cytosol] + Potassium [periplasm]
   Genes: chaA or cmr or kefB or kefC
   Rhea 29470, 29467; MetaNetX MNXR100939

113. Potassium transport in via proton symport (periplasm) (Kt2pp)
   H+ [periplasm] + Potassium [periplasm] => H+ [cytosol] + Potassium [cytosol]
   Genes: (sapD and trkA and trkH) or kch or kup
   Rhea 28490, 28493; MetaNetX MNXR100951

114. Manganese (Mn+2) transport out via proton antiport (periplasm) (MN2t3pp)
   H+ [periplasm] + Manganese [cytosol] => H+ [cytosol] + Manganese [periplasm]
   Genes: yiiP or ybgR
   MetaNetX MNXR101669

115. Manganese transport in via permease (no H+) (MN2tpp)
   Manganese [periplasm] => Manganese [cytosol]
   Genes: ygiE
   Rhea 28702, 28699; MetaNetX MNXR101670

116. Nitrate transport in via nitrite antiport (periplasm) (NO3t7pp)
   Nitrite [cytosol] + Nitrate [periplasm] => Nitrite [periplasm] + Nitrate [cytosol]
   Genes: narK
   Rhea 28746, 28743; MetaNetX MNXR101995

117. Nitrite transport in via proton symport, reversible (periplasm) (NO2t2rpp)
   H+ [periplasm] + Nitrite [periplasm] <=> H+ [cytosol] + Nitrite [cytosol]
   Genes: Z4728m or narK
   MetaNetX MNXR101984

118. Nickle (Ni+2) ABC transporter (periplasm) (NI2abcpp), EC 3.6.3.24
   ATP [cytosol] + H2O [cytosol] + Nickel [cytosol] => ADP [cytosol] + H+ [cytosol] + Nickel [periplasm] + Phosphate [cytosol]
   Genes: zntA
   Rhea 15560, 15559; MetaNetX MNXR101955

119. Nickel (+2) transport in via permease (no H+) (NI2tpp)
   Nickel [periplasm] => Nickel [cytosol]
   Genes: corA
   Rhea 29833, 29831; MetaNetX MNXR101958

120. Nickle (Ni+2) transport out via proton antiport (periplasm) (NI2t3pp)
   H+ [periplasm] + Nickel [cytosol] => H+ [cytosol] + Nickel [periplasm]
   Genes: yiiP or ybgR
   MetaNetX MNXR101956

121. Nickel transport via ABC system (uptake, periplasm) (NI2uabcpp), EC 3.6.3.24
   ATP [cytosol] + H2O [cytosol] + Nickel [periplasm] => ADP [cytosol] + H+ [cytosol] + Nickel [cytosol] + Phosphate [cytosol]
   Genes: (nikA and nikB and nikC and nikD and nikE) or mgtA
   Rhea 15557, 15558; MetaNetX MNXR101959

122. Zinc (Zn+2) ABC transporter, efflux (periplasm) (ZN2abcpp), EC 3.6.3.5
   ATP [cytosol] + H2O [cytosol] + Zinc [cytosol] => ADP [cytosol] + H+ [cytosol] + Phosphate [cytosol] + Zinc [periplasm]
   Genes: zntA
   Rhea 20622, 20624; MetaNetX MNXR105277

123. Zinc transport in via permease (no H+) (ZN2tpp)
   Zinc [periplasm] => Zinc [cytosol]
   Genes: ygiE
   Rhea 29353, 29351; MetaNetX MNXR105280

124. Zinc (Zn+2) transport out via proton antiport (periplasm) (ZN2t3pp)
   H+ [periplasm] + Zinc [cytosol] => H+ [cytosol] + Zinc [periplasm]
   Genes: yiiP or ybgR
   Rhea 28842, 28840; MetaNetX MNXR105278

125. Zinc (Zn+2) transport via ABC system (periplasm) (ZNabcpp), EC 3.6.3.5
   ATP [cytosol] + H2O [cytosol] + Zinc [periplasm] => ADP [cytosol] + H+ [cytosol] + Phosphate [cytosol] + Zinc [cytosol]
   Genes: yebL and yebI and yebM
   Rhea 29796, 29798; MetaNetX MNXR105281

Genes: ylcB, ylcC, ylcD, ybdE, chaA, arsC, grxB, yrbG, zntA, yiiP, ybgR, ygiE, yadQ, Z2583, corA, yacK, ybaR, pspE, fes, ycbN, feoB, Z3658, fepB, fepC, fepD, fepG, fhuB, fhuC, fhuD, tolC, fhuF, kdpA, kdpB, kdpC, sapD, trkA, trkH, kch, kup, cmr, kefB, kefC, mgtA, narK, modA, modB, modC, cysA, cysU, Z3688m, sbp, cysP, nhaB, pitA, pitB, pstA, pstB, pstC, pstS, nhaA, amtB, nikA, nikB, nikC, nikD, nikE, Z4728m, ychM, Z1190, yebL, yebI, yebM, Z1191, Z1631